EC 3.4.23.34: cathepsin E (BRENDA) (part 2 of 3)
Reaction: similar to cathepsin D, but slightly broader specificity

Iida, H.; Matsuba, T.; Yamada, M.; Azuma, T.; Suzuki, H.; Yamamoto, K.; Hori, H. Purification and characterization of recombinant human cathepsin E (1995), Adv. Exp. Med. Biol., 362, 325-330.
Organisms: Homo sapiens
Substrates and products: Hemoglobin + H2O -> Hydrolyzed hemoglobin (acid denatured form); Hemoglobin + H2O -> Hydrolyzed hemoglobin (bovine)
Post-translational modification: glycoprotein (enzymes: N-glycosylated with high-mannose type oligosaccharide chain)
Subunits: dimer (2 * 42000, recombinant enzyme, SDS-PAGE, reducing conditions)
Molecular weight: 42000 Da (2 * 42000, recombinant enzyme, SDS-PAGE, reducing conditions); 84000 Da (human, recombinant enzyme, SDS-PAGE, non-reducing conditions)
pH optimum: 2.5-3.6 (hemoglobin as substrate)
pH range: 2-4 (90% of maximal activity at pH 2 and half-maximal activity at pH 4, hemoglobin as substrate)
Temperature optimum: 37 °C (assay at)
Cloning: expressed in Pichia pastoris cells; human
Purification: recombinant from Pichia pastoris

Athauda, S.B.P.; Kageyama, T.; Takahashi, T.; Inoue, H.; Ichinose, M.; Ukai, M.; Takahashi, K. Isolation and characterization of human gastric procathepsin E and cathepsin E (1995), Adv. Exp. Med. Biol., 362, 201-210.
Organisms: Homo sapiens
Inhibitors (-): 1,10-phenanthroline, diprotin A, antipain, amastatin, L-trans-epoxysuccinyl-leucylamido-(4-guanidino)-butane (i.e. E-64, at pH 7.4); inhibition by PMSF, diisopropyl fluorophosphate, leupeptin; pepstatin (as substrate, incubation at pH 7.4 restores; at pH 3 and 5.5, not at pH 7.4; oxidized insulin B-chain)
Source tissue: gastric mucosa; stomach
Post-translational modification: glycoprotein (site of carbohydrate attachment is Asn73)
Subunits: dimer (2 * 38000, SDS-PAGE, reducing conditions); dimer (2 * 40000, procathepsin E, SDS-PAGE, reducing conditions)
Molecular weight: 38000 Da (2 * 38000, SDS-PAGE, reducing conditions); 40000 Da (2 * 40000, procathepsin E, SDS-PAGE, reducing conditions); 76000 Da (human, SDS-PAGE, non-reducing conditions); 80000 Da (human, procathepsin E, SDS-PAGE, non-reducing conditions)
Temperature optimum: 37 °C (assay at)
pH stability: 3-5.5 (6 h at 37°C, unstable); 6-7.4 (6 h at 37°C, rather stable)
Storage: 0°C, at pH 8, several months, with some autodigestion
Purification: as procathepsin E with following activation by lowering the pH-value of the solution to 4

Tsukuba, T.; Masayuki, Y.; Hori, H.; Azuma, T.; Yamamoto, K. Comparison of biochemical properties of natural and recombinant cathepsin E (1995), Adv. Exp. Med. Biol., 362, 331-334.
Organisms: Homo sapiens
Substrates and products: Lys-Pro-Ile-Glu-Phe-(4-nitro)Phe-Arg-Leu + H2O -> Lys-Pro-Ile-Glu-Phe + (4-nitro)Phe-Arg-Leu; Pro-Pro-Thr-Ile-Phe-(4-nitro)Phe-Arg-Leu + H2O -> Pro-Pro-Thr-Ile-Phe + (4-nitro)Phe-Arg-Leu (synthetic chromogenic peptide)
Cofactors: ATP (activation); ATP (activates native, not recombinant enzyme)
Inhibitors (-): N-tert-Butoxycarbonyl-His-Pro-Phe-His-4-amino-3-hydroxy-6-methylheptanoic acid-Leu-Phe-NH2; pepstatin (also inhibits conversion of procathepsin E to cathepsin E); Pro-Thr-Glu-Phe-PSI(CH2-NH)-Nle-Arg-Leu
KM: recombinant enzyme is catalytically indistinguishable from natural cathepsin
Localisation: cytoplasm (recombinant enzyme); endoplasmic reticulum (recombinant enzyme); soluble; vacuole (recombinant enzyme)
Source tissue: erythrocyte
Post-translational modification: glycoprotein (enzymes: N-glycosylated with high-mannose type oligosaccharide chain)
Molecular weight: 82000 Da (human, SDS-PAGE, non-reducing conditions)
Temperature optimum: 37 °C (assay at)
Thermal stability: 55 °C (20 min, inactivation of native enzyme at pH 5.5, only 10% loss of recombinant enzyme activity)
Cloning: expressed in Chinese hamster ovary cells

Fowler, S.D.; Kay, J.; Dunn, B.M.; Tatnell, P.J. Monomeric human cathepsin E (1995), FEBS Lett., 366, 72-74.
Organisms: Homo sapiens
Substrates and products: Lys-Pro-Ile-Glu-Phe-(4-nitro)Phe-Arg-Leu + H2O -> Lys-Pro-Ile-Glu-Phe + (4-nitro)Phe-Arg-Leu; Pro-Pro-Thr-Ile-Phe-(4-nitro)Phe-Arg-Leu + H2O -> Pro-Pro-Thr-Ile-Phe + (4-nitro)Phe-Arg-Leu (synthetic chromogenic peptide)
Inhibitors (-): pepstatin
KM: 0.04 mM for Lys-Pro-Ile-Glu-Phe-(4-nitro)Phe-Arg-Leu (C4A mutant cathepsin E, pH 3.1); 0.045 mM for Pro-Pro-Thr-Ile-Phe-(4-nitro)Phe-Arg-Leu (C4A mutant cathepsin E, pH 3.1)
kcat: 70 s-1 for Pro-Pro-Thr-Ile-Phe-(4-nitro)Phe-Arg-Leu (Cys4-Ala mutant cathepsin E, pH 3.1); 82 s-1 for Lys-Pro-Ile-Glu-Phe-(4-nitro)Phe-Arg-Leu (Cys4-Ala mutant cathepsin E, pH 3.1)
Temperature optimum: 37 °C (assay at)
pH stability: the pH-stability of the mutant monomeric form in alkaline solution is markedly reduced
Thermal stability: the temperature stability of the mutant monomeric form in alkaline solution is markedly reduced; 25 °C (and below, stable, t1/2: more than 3 h at pH 9.5); 37 °C (t1/2: about 16 h at pH 8.5, t1/2: 40 min at pH 9.5, t1/2: 3 min at pH 10.5); 45 °C (t1/2: 40 min at pH 8.5); 55 °C (t1/2: 35 min (native enzyme) or 1.7 min (recombinant enzyme) at pH 7.5, t1/2: less than 5 min at pH 8.5)
Stability: Freezing inactivates, 50% glycerol stabilizes
Purification: monomeric form

Okamoto, K.; Yu, H.; Misumi, Y.; Ikehara, Y.; Yamamoto, K. Isolation and sequencing of two cDNA clones encoding rat spleen cathepsin E and analysis of the activation of purified procathepsin E (1995), Arch. Biochem. Biophys., 322, 103-111.
Organisms: Rattus norvegicus
Substrates and products: Hemoglobin + H2O -> Hydrolyzed hemoglobin (acid denatured form); Hemoglobin + H2O -> Hydrolyzed hemoglobin (bovine); Lys-Pro-Ile-Glu-Phe-(4-nitro)Phe-Arg-Leu + H2O -> Lys-Pro-Ile-Glu-Phe + (4-nitro)Phe-Arg-Leu (i.e. RS-6)
Activators (+): mechanism of proenzyme activation
Localisation: intracellular (non-lysosomal proteinase)
Source tissue: spleen
Subunits: dimer (SDS-PAGE, reducing conditions)
Molecular weight: amino acid sequence
Temperature optimum: 40 °C (assay at)
Cloning: rat
Purification: as procathepsin E from spleen

Kageyama, T.; Takahashi, K. A cathepsin D-like acid proteinase from human gastric mucosa. Purification and characterization (1980), J. Biochem., 87, 725-735.
Organisms: Homo sapiens
Source tissue: stomach
Molecular weight: 85000 Da (human)

Arnold, D.; Keilholz, W.; Schild, H.; Dumrese, T.; Stevanovic, S.; Rammensee, H.G. Substrate specificity of cathepsins D and E determined by N-terminal and C-terminal sequencing of peptide pools (1997), Eur. J. Biochem., 249, 171-179.
Organisms: Homo sapiens
Protein: human, cell line T1
Natural substrates and products: degradation of protein antigens, crucial step in the initiation of a T-cell mediated immune response
Substrates and products: antigens presented by MHC class II molecules + H2O -> ?
Subunits: dimer (2 * 41000, SDS-PAGE)
Molecular weight: 41000 Da (2 * 41000, SDS-PAGE); 82000 Da (gel filtration)

Liu, J.; Tsukuba, T.; Okamoto, K.; Ohishi, M.; Yamamoto, K. Mutational analysis of residues in two consensus motifs in the active sites of cathepsin E (2002), J. Biochem., 132, 493-499.
Organisms: Rattus norvegicus
Protein: rat
Substrates and products: (7-methoxycoumarin-4-yl)-acetyl-Gly-Lys-Pro-Ile-Ile-Phe-Phe-Arg-Leu-Lys(2,4-dinitrophenyl)-D-Arg-NH2 + H2O -> ? (fluorogenic synthetic substrate); Hemoglobin + H2O -> ? (denatured)
Inhibitors (-): Ascaris pepsin inhibitor; pepstatin A
Ki: 0.00000582 mM for pepstatin A (pH 3.5, 40°C, wild-type); 0.00000606 mM for pepstatin A (pH 3.5, 40°C, mutant D98E); 0.00000648 mM for pepstatin A (pH 3.5, 40°C, mutant T284S); 0.00001834 mM for Ascaris pepsin inhibitor (pH 3.5, 40°C, wild-type); 0.00001913 mM for Ascaris pepsin ihibitor (pH 3.5, 40°C, mutant D98E); 0.00001953 mM for Ascaris pepsin inhibitor (pH 3.5, 40°C, mutant T284S)
KM: 1.27 mM for (7-methoxycoumarin-4-yl)-acetyl-Gly-Lys-Pro-Ile-Ile-Phe-Phe-Arg-Leu-Lys(2,4-dinitrophenyl)-D-Arg-NH2 (pH 3.5, 40°C, wild-type); 1.31 mM for (7-methoxycoumarin-4-yl)-acetyl-Gly-Lys-Pro-Ile-Ile-Phe-Phe-Arg-Leu-Lys(2,4-dinitrophenyl)-D-Arg-NH2 (pH 3.5, 40°C, mutant D98E); 1.91 mM for (7-methoxycoumarin-4-yl)-acetyl-Gly-Lys-Pro-Ile-Ile-Phe-Phe-Arg-Leu-Lys(2,4-dinitrophenyl)-D-Arg-NH2 (pH 3.5, 40°C, mutant T284S)
kcat: 1.55 s-1 for (7-methoxycoumarin-4-yl)-acetyl-Gly-Lys-Pro-Ile-Ile-Phe-Phe-Arg-Leu-Lys(2,4-dinitrophenyl)-D-Arg-NH2 (pH 3.5, 40°C, mutant D98E); 6.4 s-1 for (7-methoxycoumarin-4-yl)-acetyl-Gly-Lys-Pro-Ile-Ile-Phe-Phe-Arg-Leu-Lys(2,4-dinitrophenyl)-D-Arg-NH2 (pH 3.5, 40°C, mutant T284S); 11.9 s-1 for (7-methoxycoumarin-4-yl)-acetyl-Gly-Lys-Pro-Ile-Ile-Phe-Phe-Arg-Leu-Lys(2,4-dinitrophenyl)-D-Arg-NH2 (pH 3.5, 40°C, wild-type)
Localisation: intracellular
Variants: D283A (site-directed mutagenesis); D283E (site-directed mutagenesis); D98A (site-directed mutagenesis); D98A/D283A (double mutant, site-directed mutagenesis); D98E (site-directed mutagenesis); D98E/D283E (double mutant, site-directed mutagenesis); T284S (site-directed mutagenesis)
Cloning: heterologously expressed in human embryonic kidney 293T cells
Purification: wild-type and T284S and D98E mutant proteins

Athauda, S.B.; Takahashi, K. Distinct cleavage specificity of human cathepsin E at neutral pH with special preference for Arg-Arg bonds (2002), Protein Pept. Lett., 9, 15-22.
Organisms: Homo sapiens
Substrates and products: reduced carboxymethylated(RCm-)ribonuclease A + H2O -> (not stated)
Organism: human

Chou, K.C. Modeling the tertiary structure of human cathepsin-E (2005), Biochem. Biophys. Res. Commun., 331, 56-60.
Organisms: Homo sapiens
Inhibitors (-): the computed three-dimensional structure of cathepsin-E and the relevant findings might provide useful insights for designing inhibitors with the desired selectivity

Yasuda, Y.; Kohmura, K.; Kadowaki, T.; Tsukuba, T.; Yamamoto, K. A new selective substrate for cathepsin E based on the cleavage site sequence of alpha2-macroglobulin (2005), Biol. Chem., 386, 299-305.
Organisms: Homo sapiens, Rattus norvegicus
Substrates and products: (7-methoxycoumarin-4-yl)acetyl-Gly-Lys-Pro-Ile-Ile-Phe-Phe-Arg-Leu-Lys(Dnp)-D-Arg-NH2 + H2O -> ? [Rattus norvegicus]; (7-methoxycoumarin-4-yl)acetyl-Gly-Ser-Pro-Ala-Phe-Leu-Ala-Lys(Dnp)-D-Arg-NH2 + H2O -> ? (most sensitive and selective substrate for cathepsin E. This substrate might represent a useful tool for monitoring and accurately quantifying cathepsin E, even in crude enzyme preparations) [Homo sapiens, Rattus norvegicus]; (7-methoxycoumarin-4-yl)acetyl-Gly-Ser-Ser-Ala-Phe-Leu-Ala-Phe-Lys(Dnp)-D-Arg-NH2 + H2O -> ? [Rattus norvegicus]
Inhibitors (-): Ascaris pepsin inhibitor [Homo sapiens, Rattus norvegicus]; pepstatin A [Homo sapiens, Rattus norvegicus]
Ki: 0.0000056 mM for pepstatin A (40°C, pH 4.0, erythrocyte cathepsin E, hydrolysis of (7-methoxycoumarin-4-yl)acetyl-Gly-Ser-Pro-Ala-Phe-Leu-Ala-Lys(Dnp)-D-Arg-NH2) [Rattus norvegicus]; 0.0000078 mM for pepstatin A (40°C, pH 4.0, gastric cathepsin E, hydrolysis of (7-methoxycoumarin-4-yl)acetyl-Gly-Ser-Pro-Ala-Phe-Leu-Ala-Lys(Dnp)-D-Arg-NH2) [Rattus norvegicus]; 0.0000084 mM for pepstatin A (40°C, pH 4.0, erythrocyte cathepsin E, hydrolysis of (7-methoxycoumarin-4-yl)acetyl-Gly-Ser-Pro-Ala-Phe-Leu-Ala-Lys(Dnp)-D-Arg-NH2) [Homo sapiens]; 0.0000112 mM for Ascaris pepsin inhibitor (40°C, pH 4.0, erythrocyte cathepsin E, hydrolysis of (7-methoxycoumarin-4-yl)acetyl-Gly-Ser-Pro-Ala-Phe-Leu-Ala-Lys(Dnp)-D-Arg-NH2) [Rattus norvegicus]; 0.0000145 mM for Ascaris pepsin inhibitor (40°C, pH 4.0, erythrocyte cathepsin E, hydrolysis of (7-methoxycoumarin-4-yl)acetyl-Gly-Ser-Pro-Ala-Phe-Leu-Ala-Lys(Dnp)-D-Arg-NH2) [Homo sapiens]; 0.0000165 mM for Ascaris pepsin inhibitor (40°C, pH 4.0, gastric cathepsin E, hydrolysis of (7-methoxycoumarin-4-yl)acetyl-Gly-Ser-Pro-Ala-Phe-Leu-Ala-Lys(Dnp)-D-Arg-NH2) [Rattus norvegicus]
KM: 0.00179 mM for (7-methoxycoumarin-4-yl)acetyl-Gly-Ser-Pro-Ala-Phe-Leu-Ala-Lys(Dnp)-D-Arg-NH2 (40°C, pH 4.0, gastric cathepsin E) [Rattus norvegicus]; 0.0019 mM for (7-methoxycoumarin-4-yl)acetyl-Gly-Ser-Pro-Ala-Phe-Leu-Ala-Lys(Dnp)-D-Arg-NH2 (40°C, pH 4.0, erythrocyte cathepsin E) [Homo sapiens]; 0.00228 mM for (7-methoxycoumarin-4-yl)acetyl-Gly-Ser-Pro-Ala-Phe-Leu-Ala-Lys(Dnp)-D-Arg-NH2 (40°C, pH 4.0, erythrocyte cathepsin E) [Rattus norvegicus]; 0.00243 mM for (7-methoxycoumarin-4-yl)acetyl-Gly-Ser-Ser-Ala-Phe-Leu-Ala-Phe-Lys(Dnp)-D-Arg-NH2 (40°C, pH 4.0, gastric cathepsin E) [Rattus norvegicus]; 0.0032 mM for (7-methoxycoumarin-4-yl)acetyl-Gly-Lys-Pro-Ile-Ile-Phe-Phe-Arg-Leu-Lys(Dnp)-D-Arg-NH2 (40°C, pH 4.0, gastric cathepsin E) [Rattus norvegicus]
kcat: 1.68 s-1 for (7-methoxycoumarin-4-yl)acetyl-Gly-Ser-Ser-Ala-Phe-Leu-Ala-Phe-Lys(Dnp)-D-Arg-NH2 (40°C, pH 4.0, gastric cathepsin E) [Rattus norvegicus]; 18.8 s-1 for (7-methoxycoumarin-4-yl)acetyl-Gly-Ser-Pro-Ala-Phe-Leu-Ala-Lys(Dnp)-D-Arg-NH2 (40°C, pH 4.0, erythrocyte cathepsin E) [Rattus norvegicus]; 19.4 s-1 for (7-methoxycoumarin-4-yl)acetyl-Gly-Ser-Pro-Ala-Phe-Leu-Ala-Lys(Dnp)-D-Arg-NH2 (40°C, pH 4.0, erythrocyte cathepsin E) [Homo sapiens]; 20.1 s-1 for (7-methoxycoumarin-4-yl)acetyl-Gly-Ser-Pro-Ala-Phe-Leu-Ala-Lys(Dnp)-D-Arg-NH2 (40°C, pH 4.0, gastric cathepsin E) [Rattus norvegicus]; 39.1 s-1 for (7-methoxycoumarin-4-yl)acetyl-Gly-Lys-Pro-Ile-Ile-Phe-Phe-Arg-Leu-Lys(Dnp)-D-Arg-NH2 (40°C, pH 4.0, gastric cathepsin E) [Rattus norvegicus]
Source tissue: erythrocyte [Homo sapiens, Rattus norvegicus]; spleen [Rattus norvegicus]; stomach [Rattus norvegicus]; thymus [Rattus norvegicus]
pH optimum: 4 [Rattus norvegicus]
pH range: 2-5 (pH 2.0 and 5.0: approximately 80% of maximal activity) [Rattus norvegicus]

Tsukuba, T.; Ikeda, S.; Okamoto, K.; Yasuda, Y.; Sakai, E.; Kadowaki, T.; Sakai, H.; Yamamoto, K. Characterization of rat cathepsin E and mutants with changed active-site residues and lacking propeptides and N-glycosylation, expressed in human embryonic kidney 293T cells (2006), FEBS J., 273, 219-229.
Organisms: Rattus norvegicus
Post-translational modification: glycoprotein (N-glycosylation of cathepsin E plays an important role in its processing, maturation and trafficking to the appropriate destination in the cells, but is not necessarily essential for its correct folding)
Variants: D98A/D283A (mutant enzyme has no catalytic activity on either protein or synthetic substrates. In contrast with wild-type cathepsin E, the mutant enzyme is neither processed nor matured even after a 24-h chase period, but stably remains as a 46000 Da precursor); N324D (N-glycosylation-deficient mutant is neither processed into a mature form nor transported to the endosomal compartement, but is stable retained in the endoplasmic reticulum without degradation); N92Q (N-glycosylation-deficient mutant is neither processed into a mature form nor transported to the endosomal compartement, but is stable retained in the endoplasmic reticulum without degradation); N92Q/N374D (N-glycosylation-deficient mutant is neither processed into a mature form nor transported to the endosomal compartement, but is stable retained in the endoplasmic reticulum without degradation)
Cloning: mutants with changed active-site residues and lacking propeptides and N-glycosylation, expressed in human embryonic kidney 293T cells

Yasuda, Y.; Tsukuba, T.; Okamoto, K.; Kadowaki, T.; Yamamoto, K. The role of the cathepsin E propeptide in correct folding, maturation and sorting to the endosome (2005), J. Biochem., 138, 621-630.
Organisms: Rattus norvegicus
Substrates and products: (7-methoxycoumarin-4-yl)acetyl-Gly-Lys-Pro-Ile-Leu-Phe-Phe-Arg-Leu-Lys(Dnp)-D-Arg-NH2 + H2O -> ?; (7-methoxycoumarin-4-yl)acetyl-Gly-Ser-Pro-Ala-Phe-Leu-Ala-Lys(Dnp)-D-Arg-NH2 + H2O -> ?
Inhibitors (-): Ascaris pepsin inhibitor; pepstatin A
Ki: 0.0000031 mM for pepstatin A (40°C, pH 4.0, wild-type cathepsin E); 0.0000135 mM for Ascaris pepsin inhibitor (40°C, pH 4.0, wild-type cathepsin E)
KM: 0.00153 mM for (7-methoxycoumarin-4-yl)acetyl-Gly-Ser-Pro-Ala-Phe-Leu-Ala-Lys(Dnp)-D-Arg-NH2 (40°C, pH 4.0, wild-type cathepsin E); 0.0028 mM for (7-methoxycoumarin-4-yl)acetyl-Gly-Lys-Pro-Ile-Leu-Phe-Phe-Arg-Leu-Lys(Dnp)-D-Arg-NH2 (40°C, pH 4.0, wild-type cathepsin E)
kcat: 0.52 s-1 for (7-methoxycoumarin-4-yl)acetyl-Gly-Ser-Pro-Ala-Phe-Leu-Ala-Lys(Dnp)-D-Arg-NH2 (40°C, pH 4.0, wild-type cathepsin E); 13.58 s-1 for (7-methoxycoumarin-4-yl)acetyl-Gly-Ser-Pro-Ala-Phe-Leu-Ala-Lys(Dnp)-D-Arg-NH2 (40°C, pH 4.0, wild-type cathepsin E); 32.2 s-1 for (7-methoxycoumarin-4-yl)acetyl-Gly-Lys-Pro-Ile-Leu-Phe-Phe-Arg-Leu-Lys(Dnp)-D-Arg-NH2 (40°C, pH 4.0, wild-type cathepsin E)
Post-translational modification: proteolytic modification (propeptide of cathepsin E is essential for the correct folding, maturation, and targeting of this protein to its final destination)
Variants: construction of two fusion proteins using chimeric DNAs encoding the cathepsin E propeptide fused to the mature cathepsin D tagged with HA at the COOH terminus and encoding the cathepsin D propeptide fused to the mature cathepsin E
Cloning: construction of two fusion proteins using chimeric DNAs encoding the cathepsin E propeptide fused to the mature cathepsin D tagged with HA at the COOH terminus and encoding the cathepsin D propeptide fused to the mature cathepsin E

Henningsson, F.; Yamamoto, K.; Saftig, P.; Reinheckel, T.; Peters, C.; Knight, S.D.; Pejler, G. A role for cathepsin E in the processing of mast-cell carboxypeptidase A (2005), J. Cell Sci., 118, 2035-2042.
Organisms: Mus musculus
Natural substrates and products: cathepsin E is located in mast-cell secretory granules in complex with heparin proteoglycans, and has a role in processing of procarboxypeptidase A into active protease
Localisation: mast cell granule (cathepsin E is located in mast-cell secretory granules in complex with heparin proteoglycans, and has a role in processing of procarboxypeptidase A into active protease)
Source tissue: mast cell

Chain, B.M.; Free, P.; Medd, P.; Swetman, C.; Tabor, A.B.; Terrazzini, N. The expression and function of cathepsin E in dendritic cells (2005), J. Immunol., 174, 1791-1800.
Organisms: Homo sapiens, Mus musculus
Natural substrates and products: cathepsin E has an important role in the class II MHC Ag processing pathway within dendritic cells [Mus musculus, Homo sapiens]
Localisation: perinuclear space [Mus musculus, Homo sapiens]
Source tissue: dendritic cell (myeloid dendritic cell) [Mus musculus, Homo sapiens]

Ostermann, N.; Gerhartz, B.; Worpenberg, S.; Trappe, J.; Eder, J. Crystal structure of an activation intermediate of cathepsin E (2004), J. Mol. Biol., 342, 889-899.
Organisms: Homo sapiens
Substrates and products: DED-[5-[(2-aminoethyl)amino]naphthalene-1-sulfonyl]-KPILFFRLGK-[4-(4-dimethylaminophenylazo)benzoic acid] + H2O -> ?
Crystal structure: sitting drop vapor diffusion, crystal structure of an activation intermediate of cathepsin E at 2.35 A resolution. The overall structure follows the general fold of aspartic proteases of the A1 family, and the intermediate shares many features with the intermediate 2 on the proposed activation pathway of aspartic proteases like pepsin C and cathepsin D. The pro-sequence is cleaved from the protease and remains stably associated with the mature enzyme by forming the outermost sixth strand of the interdomain beta-sheet
Cloning: human pro-cathepsin E is expressed in Escherichia coli in the form of inclusion bodies. The protein is dissolved in 8 M guanidinium chloride and refolded by dilution/dialysis. The main side products in the refolding reaction were soluble, high molecular mass protein complexes linked most likely due to formation of wrong intra- and intermolecular disulfide bonds. Pro-cathepsin E auto-activates at pH 3.5. The major part of the high molecular mass complexes is easily removed during the auto-activation process as these protein components precipitate during the pH shifts
Purification: recombinant

Cappiello, M.G.; Wu, Z.; Scott, B.B.; McGeehan, G.M.; Harrison, R.K. Purification and characterization of recombinant human cathepsin E expressed in human kidney cell line 293 (2004), Protein Expr. Purif., 37, 53-60.
Organisms: Homo sapiens
Substrates and products: (7-methoxycoumarin-4-yl)acetyl-Gly-Lys-Pro-Ile-Leu-Phe-Phe-Arg-Leu-Lys(Dnp)-D-Arg-NH2 + H2O -> (7-methoxycoumarin-4-yl)acetyl-Gly-Lys-Pro-Ile-Leu-Phe + Phe-Arg-Leu-Lys(Dnp)-D-Arg-NH2
Inhibitors (-): pepstatin A
Ki: 0.0000002 mM for pepstatin A (25°C, pH 4.0)
KM: 0.0068 mM for MOCAc-Gly-Lys-Pro-Ile-Leu-Phe-Phe-Arg-Leu-Lys(Dnp)-D-Arg-NH2 (25°C, pH 4.0)
kcat: 360 s-1 for MOCAc-Gly-Lys-Pro-Ile-Leu-Phe-Phe-Arg-Leu-Lys(Dnp)-D-Arg-NH2 (25°C, pH 4.0)
Subunits: x * 46343, mass spectral analysis
Molecular weight: 46343 Da (x * 46343, mass spectral analysis); 92000 Da (dimer due to dimeric linkage between two monomers, non-denaturing PAGE)
pH optimum: 3.5-4.5
pH range: 3.5-4.8 (pH 3.5.-4.5: optimum, pH 4.8: about 25% of maximal activity)
Cloning: HEK-293 cells are transfected with the full length human cathepsin E gene cloned into pcDNA3.1V5His
Purification: recombinant

Busquets, L.; Guillen, H.; DeFord, M.E.; Suckow, M.A.; Navari, R.M.; Castellino, F.J.; Prorok, M. Cathepsin E is a specific marker of dysplasia in APC mouse intestine (2006), Tumour Biol., 27, 36-42.
Organisms: Mus musculus
Source tissue: intestinal cancer cell (high relative expression of catE in adenomas and carcinomas relative to normal epithelium); intestinal epithelium (high relative expression of catE in adenomas and carcinomas relative to normal epithelium); urine (increased catE levels in the urine of APC(Min/+) mice)
Application: medicine (cathepsin E is a specific marker of dysplasia in APC(Min/+) mouse intestine. Potential utility for catE as a marker for the inception and progression of intestinal cancers)

Page, J.L.; Strom, S.C.; Omiecinski, C.J. Regulation of the human cathepsin E gene by the constitutive androstane receptor (2007), Arch. Biochem. Biophys., 467, 132-138.
Organisms: Homo sapiens
Activators (+): 6-(4-chlorophenyl)imidazo[2,1-b]thiazole-5-carbaldehyde O-(3,4-dichlorobenzyl)oxime (CITCO); Phenobarbital (PB)
Source tissue: colon carcinoma cell; gastric carcinoma cell; hepatocellular carcinoma cell; hepatocyte (primary hepatocyte cultures); lung; cells of the immune system; pancreatic cancer cell; primary cell (hepatocyte); spleen; stomach
Names used: CTSE

Zaidi, N.; Herrmann, T.; Voelter, W.; Kalbacher, H. Recombinant cathepsin E has no proteolytic activity at neutral pH (2007), Biochem. Biophys. Res. Commun., 360, 51-55.
Organisms: Mus musculus
Substrates and products: dynorphin A + H2O -> hydrolyzed dynorphin A (no cleavage at pH 7.4); glucagon + ATP + H2O -> hydrolyzed glucagon + ? (is digested at pH 4.0 but not at pH 7.4); neurotensin + H2O -> hydrolyzed neurotensin (no cleavage at pH 7.4)
Cofactors: ATP
Localisation: endosome (CatE is normally most acitve at acidic pH, which corresponds to the active endosomal form); Golgi apparatus; intracellular; plasma membrane
Source tissue: dendritic cell; gastric epithelial cell; gastric mucosa; glial cell (of aged rats); lymphocyte; macrophage; microglia; neuron (of aged rats); pancreatic ductal adenocarcinoma cell; pancreatic juice
pH optimum: 4 (no cleavage at neutral pH as reported in earlier studies, only cleavage at acidic pH)
pH range: CatE is normally most acitve at acidic pH, which corresponds to the active endosomal form
Names used: CatE

Zaidi, N.; Kalbacher, H. Cathepsin E: a mini review (2008), Biochem. Biophys. Res. Commun., 367, 517-522.
Organisms: Homo sapiens, Mus musculus
Substrates and products: (7-methoxycoumarin-4-yl)acetyl-Gly-Lys-Pro-Ile-Leu-Phe-Phe-Arg-Leu-Lys(dinitrophenyl)-D-Arg-NH2 -> (7-methoxycoumarin-4-yl)acetyl-Gly-Lys-Pro-Ile-Leu-Phe + Phe-Arg-Leu-Lys(dinitrophenyl)-D-Arg-NH2 [Mus musculus, Homo sapiens]
Inhibitors (-): Ascaris pepsin inhibitor [Homo sapiens, Mus musculus]; PepA-penetratin (efficient cell-permeable aspartic protease inhibitor) [Homo sapiens, Mus musculus]; pepstatin A (pepA) [Homo sapiens, Mus musculus]
Localisation: endoplasmic reticulum (in different cell types such as gastric epithelial cells, Langerhans cells, interdigitating reticulum cell and human M cells) [Mus musculus, Homo sapiens]; endosome (in antigen-presenting cells such as microglia, dendritic cells and macrophagess CatE is mainly present in the endosomal compartments) [Mus musculus, Homo sapiens]; Golgi complex (in different cell types such as gastric epithelial cells, Langerhans cells, interdigitating reticulum cell and human M cells) [Mus musculus, Homo sapiens]; lysosome (Cat E is partially present in lysosomes) [Mus musculus, Homo sapiens]; plasma membrane (in erythrocytes, gastric cells, renal proximal tubule cells and osteoclasts) [Mus musculus, Homo sapiens]
Source tissue: culture condition:antigen-presenting cell (APC) [Mus musculus, Homo sapiens]; dendritic cell [Mus musculus, Homo sapiens]; erythrocyte (human and rat) [Mus musculus, Homo sapiens]; gastric epithelial cell [Mus musculus, Homo sapiens]; glial cell (of aged rat) [Mus musculus]; interdigitating reticulum cell [Mus musculus, Homo sapiens]; Langerhans cell [Mus musculus, Homo sapiens]; lymphocyte (but not in resting B-lymphocytes) [Mus musculus, Homo sapiens]; M cell (human M cell) [Homo sapiens]; microglia [Mus musculus, Homo sapiens]; neuron (of aged rat) [Mus musculus]; osteoclast [Mus musculus, Homo sapiens]; pancreatic ductal carcinoma cell [Mus musculus, Homo sapiens]; pancreatic juice [Mus musculus, Homo sapiens]; red blood cell (of human and rat but not in guinea pig, cattle, goat or pig) [Mus musculus, Homo sapiens]; renal proximal tubule [Mus musculus, Homo sapiens]; spleen (rat) [Mus musculus]; stomach (rat) [Mus musculus]; thymocyte (rat) [Mus musculus]
Application: CatE is essential for processing of ovalbumin by murine B-cells, Cat E could play a major role in antigen processing, involvement of CatE in the MHC class II pathway [Mus musculus, Homo sapiens]
Names used: CatE [Mus musculus, Homo sapiens]; cathepsin D-like protease [Mus musculus, Homo sapiens]; erythrocyte membrane acid proteinase [Mus musculus, Homo sapiens]; gastric mucosa non-pepsin acid proteinase [Mus musculus, Homo sapiens]; slow moving proteinase [Mus musculus, Homo sapiens]

Shin, M.; Kadowaki, T.; Iwata, J.; Kawakubo, T.; Yamaguchi, N.; Takii, R.; Tsukuba, T.; Yamamoto, K. Association of cathepsin E with tumor growth arrest through angiogenesis inhibition and enhanced immune responses (2007), Biol. Chem., 388, 1173-1181.
Organisms: Homo sapiens
Substrates and products: MOCAc-Gly-Ser-Pro-Ala-Phe-Leu-Ala-Lys(DNP)-D-Arg-NH2 + H2O -> hydrolyzed MOCAc-Gly-Ser-Pro-Ala-Phe-Leu-Ala-Lys(DNP)-D-Arg-NH2
Localisation: endoplasmic reticulum (proform of CE); endosome; Golgi complex (proform of CE)
Source tissue: dendritic cell (mature form of CE in the endosomal structure); macrophage (mature form of CE in the endosomal structure); microglia (mature form of CE in the endosomal structure); splenocyte (proform of CE in the endoplasmic reticulum and the Golgi complex); thymocyte (proform of CE in the endoplasmic reticulum and the Golgi complex)
Cloning: stable expression in human prostate carcinoma cell line ALVA101, product is named ALVA101/hCE
Names used: CE

Kawakubo, T.; Okamoto, K.; Iwata, J.; Shin, M.; Okamoto, Y.; Yasukochi, A.; Nakayama, K.I.; Kadowaki, T.; Tsukuba, T.; Yamamoto, K. Cathepsin E prevents tumor growth and metastasis by catalyzing the proteolytic release of soluble TRAIL from tumor cell surface (2007), Cancer Res., 67, 10869-10878.
Organisms: Mus musculus
Source tissue: phagocyte (cathepsin E is secreted by activated phagocytes)
Variants: D98A/D283A (expression in HEK293T cells)
Cloning: expression in HEK293T cells of wild-type and mutant form
Purification: DEAE-Sephacel chromatography and immunodepletion
Application: medicine (antitumor activity of cathepsin E in human prostate carcinoma tumor cell lines); molecular biology (CatE is a potential cancer biomarker)

Zaidi, N.; Herrmann, T.; Baechle, D.; Schleicher, S.; Gogel, J.; Driessen, C.; Voelter, W.; Kalbacher, H. A new approach for distinguishing cathepsin E and D activity in antigen-processing organelles (2007), FEBS J., 274, 3138-3149.
Organisms: Homo sapiens
Substrates and products: MOCAc-Gly-Lys-Pro-Ile-Leu-Phe-Phe-Arg-Leu-Lys(Dnp)-D-Arg-NH2 + H2O -> MOCAc-Gly-Lys-Pro-Ile-Leu-Phe + Phe-Arg-Leu-Lys(Dnp)-D-Arg-NH2
Inhibitors (-): Ascaris pepsin inhibitor; pepstatin A
Localisation: endoplasmic reticulum; endosome; Golgi apparatus; plasma membrane
Source tissue: B-cell; culture condition:antigen-presenting cell; dendritic cell; gastric epithelial cell; keratinocyte; lymphocyte; macrophage; microglia; pancreatic ductal adenocarcinoma cell; pancreatic juice
Names used: CatE (catE deficient mice develop atopic dermatitis-like skin lesions)

Kakehashi, H.; Nishioku, T.; Tsukuba, T.; Kadowaki, T.; Nakamura, S.; Yamamoto, K. Differential regulation of the nature and functions of dendritic cells and macrophages by cathepsin E (2007), J. Immunol., 179, 5728-5737.
Organisms: Mus musculus
Localisation: endosome (cathepsin E is localized in endosomal structures of antigen-presenting cells)
Source tissue: culture condition:antigen-presenting cell; dendritic cell; macrophage (derived from mouse bone marrow precursors); peritoneal macrophage
pH range: lysosomal pH of the wild-type macrophage estimated to 5.3 to 5.5, lysosomal pH of catE-deficient macrophage raises to 6.4 to 6.5

Burster, T.; Reich, M.; Zaidi, N.; Voelter, W.; Boehm, B.O.; Kalbacher, H. Cathepsin E regulates the presentation of tetanus toxin C-fragment in PMA activated primary human B cells (2008), Biochem. Biophys. Res. Commun., 377, 1299-1303.
Organisms: Homo sapiens
Protein: CTSE (P14091)
Source tissue: B-lymphocyte; dendritic cell; peripheral blood mononuclear cell; WT-51 cell
Subunits: dimer (86000, 2 * 42000, SDS-PAGE)
Molecular weight: 42000 Da (mature cathepsin E, SDS-PAGE); 46000 Da (procathepsin E, SDS-PAGE); 86000 Da (86000, 2 * 42000, SDS-PAGE)
Names used: cathepsin E

da Rocha Fragoso, R.; Lourenco, I.T.; Batista, J.A.; Oliveira-Neto, O.B.; Silva, M.C.; Rocha, T.L.; Coutinho, M.V.; Grossi-de-Sa, M.F. Meloidogyne incognita: molecular cloning and characterization of a cDNA encoding a cathepsin D-like aspartic proteinase (2009), Exp. Parasitol., 121, 115-123.
Organisms: Meloidogyne incognita
Protein: asp1 (Q1A2Z2)
Substrates and products: N-succinyl-Arg-Pro-Phe-His-Leu-Leu-Val-Tyr-4-methyl-7-coumaryl-amide + H2O -> ?
Inhibitors (-): pepstatin A
Subunits: x * 41502, calculated
Molecular weight: 41502 Da (x * 41502, calculated)
pI: 5.27 (calculated)
Names used: cathepsin D-like aspartic proteinase

Tsukuba, T.; Yanagawa, M.; Okamoto, K.; Okamoto, Y.; Yasuda, Y.; Nakayama, K.I.; Kadowaki, T.; Yamamoto, K. Impaired chemotaxis and cell adhesion due to decrease in several cell-surface receptors in cathepsin E-deficient macrophages (2009), J. Biochem., 145, 565-573.
Organisms: Mus musculus
Protein: Ctse (P70269)
Source tissue: peritoneal macrophage
Names used: cathepsin E

Kitamura, K.; Yoshida, C.; Kinoshita, Y.; Kadowaki, T.; Takahashi, Y.; Tayama, T.; Kawakubo, T.; Naimuddin, M.; Salimullah, M.; Nemoto, N.; Hanada, K.; Husimi, Y.; Yamamoto, K.; Nishigaki, K. Development of systemic in vitro evolution and its application to generation of peptide-aptamer-based inhibitors of cathepsin E (2009), J. Mol. Biol., 387, 1186-1198.
Organisms: Rattus norvegicus
Protein: Ctse (P16228)
Substrates and products: MOCAc-Gly-Lys-Pro-Ile-Ile-Phe-Phe-Arg-Leu-Lys(DnP)-D-Arg-NH2 + H2O -> ?
Inhibitors (-): DGCCIIIIGGRPPTHLFLD; DGCCIIINGGRPPTVFFRVKDYKHHDDK; GCGGLLPFGGQPPNPLF; GGRPIIIIGG; GGSCSSCLGGRPPTIFFRLKDYKDDDDK; IIIISCIGDDGHQKKKK; NDDKIIIICCII; NDDKIIIIPTIFGG; NYKDSCIG; pepstatin A; SCGGIIIISCIA; SCIGIIDSGGRPPTIFFRAEGLQR; SGLLFRLKGG; YCGGLLPLGGRPPTIFFRLKDYKGDDDK
Ki: 0.000003 mM for NYKDSCIG (non-competitive); 0.000005 mM for SCGGIIIISCIA (non-competitive); 0.000014 mM for NDDKIIIICCII (competitive)
IC50: 0.00023 mM for SCGGIIIISCIA; 0.00024 mM for GGSCSSCLGGRPPTIFFRLKDYKDDDDK; 0.00024 mM for IIIISCIGDDGHQKKKK; 0.00026 mM for NDDKIIIIPTIFGG; 0.00028 mM for NDDKIIIICCII; 0.00032 mM for SGLLFRLKGG; 0.00038 mM for YCGGLLPLGGRPPTIFFRLKDYKGDDDK; 0.00068 mM for NYKDSCIG; 0.00084 mM for GCGGLLPFGGQPPNPLF; 0.0012 mM for DGCCIIINGGRPPTVFFRVKDYKHHDDK; 0.0046 mM for GGRPIIIIGG
Source tissue: spleen
Names used: cathepsin E